Candidate Homo sapiens genes, from OCR of the figure and alias matching: POR, CYP19A1, CYP1B1, COMT

Caption: Biosynthesis of estrogens, their metabolism via the catechol estrogen pathway, and formation of their depurinating DNA adducts.
Paper: Evaluation of serum estrogen-DNA adducts as potential biomarkers for breast cancer risk. Sandhya Pruthi, et al. J Steroid Biochem Mol Biol. ;132(1-2):73-79. PMC3378787, F1
Pathway figure: Evaluation of serum estrogen-DNA adducts as potential biomarkers for breast cancer risk
